Pathway figure: Enzymatic steps showing potential PG synthesis pathway in chlamydiae
Paper: Genome Sequencing and Our Understanding of Chlamydiae. Daniel D. Rockey, et al. Infect Immun. 2000 Oct;68(10):5473-5479. PMC101494, F3
Automatic matches of the figure's words to Homo sapiens gene names (unchecked): CAVIN4, TRIM54

Caption: Enzymatic steps showing potential PG synthesis pathway in chlamydiae. The genomes of both C. pneumoniae and C. trachomatis have genes encoding each of the enzymes indicated. The major step that may be missing is the transglycosidase required to link (question mark). All structures are hypothetical and are based on other bacterial systems (, ). Enzymes involved in PG hydrolysis are listed in the box. Abbreviations: P, phosphate; UDP, uridine diphosphate; A2PM, diaminopimelic acid; G, N-acetylglucosamine; M, N-acetylmuramic acid; PBP, penicillin-binding protein.
